Role of Carnitine in the mitochondrial Beta-oxidation pathway
Carnitine Traffic in Cells. Link With Cancer. Lara Console, et al. Front Cell Dev Biol. 2020;8:583850. PMC7530336, F3

Role of Carnitine in the mitochondrial β-oxidation pathway. The organic cation transporter novel 2 (OCTN2) mediates the uptake of carnitine in cells. Fatty acids (FA) crosses the plasma membrane via CD36. In the cytosol, FA are converted in acyl-CoA by acetyl-CoA synthetase (ACS) and then are translocated in the mitochondrial matrix by the carnitine shuttle. The shuttle is constituted by carnitine palmitoyltransferase 1 (CPT1), carnitine/acylcarnitine carrier (CAC), and carnitine palmitoyltransferase 2 (CPT2). Once in the matrix, acyl-CoA undergoes β-oxidation (β-ox) with the production of acetyl-CoA that enters the tricarboxylic acid cycle (TCA). NADH and FADH2 are generated by β-oxidation and TCA.
